Candidate Homo sapiens genes, from OCR of the figure and alias matching: MIR3615, PDK4, COL5A2, SCUBE2, ADAMTS9, THRIL, E2F1, XIST, MIR1263, MIR345, YY1, SIRT6, TLR4, HOTTIP, CASP9, FAS, BAX, CASP3, HDAC4, CASC2, HOTAIR, TSPEAR

Caption: LncRNAs play a ceRNA regulatory role in RA (by Figdraw). This figure delineates the intricate interplay between lncRNAs, miRNAs, and their downstream target genes or signaling pathways, with a focus on apoptosis regulation. These networks were curated from experimental and bioinformatic analyses, underscoring lncRNAs as central regulators of apoptosis-associated pathways. The diagram highlights potential therapeutic targets for RA, where dysregulated ncRNA interactions contribute to pathogenic mechanisms
Paper: Novel insights into the crosstalk between non-coding RNA and apoptosis in rheumatoid arthritis: diagnostic functions and therapeutic applications. Jianting Wen, et al. Front Immunol. 2025;16(NA). PMC12122316, F4
Pathway figure: LncRNAs play a ceRNA regulatory role in RA (by Figdraw)
